MNXR164961: [histone H3]-lysine(4) N-trimethyltransferase

Reaction: a [histone H3]-L-lysine-4 (MNXM1089746) + 3 S-adenosyl-L-methionine (MNXM1363767) = a [histone H3] N6,N6,N6-trimethyl-L-lysine-4 (MNXM1089749) + 3 S-adenosyl-L-homocysteine (MNXM1102167) + 3 H(+) (MNXM1)
Mass and charge balanced.
EC numbers: 2.1.1.354 ([histone H3]-lysine(4) N-trimethyltransferase)

The same reaction in each source database:
- MetaCyc RXN-20616: 3 S-adenosyl-L-methionine + a [histone H3]-L-lysine-4 => 3 S-adenosyl-L-homocysteine + a [histone H3] N6,N6,N6-trimethyl-L-lysine-4 + 3 H+
